MNXR206826: reaction in the MetaNetX namespace

Reaction: adenosine 3',5'-bisphosphate (MNXM1103458) + keratan sulfate II biosynthesis, precursor 9 (MNXM1560657) + H(+) (MNXM1) = 3'-phosphoadenylyl sulfate (MNXM1104555) + keratan sulfate II biosynthesis, precursor 8 (MNXM1560656)
Mass and charge balanced.
Compounds:
- adenosine 3',5'-bisphosphate (MNXM1103458; chebi:58343), C10H11N5O10P2, charge -4, SMILES NC1=NC=NC2=C1N=CN2[C@@H]1O[C@H](COP(=O)([O-])[O-])[C@@H](OP(=O)([O-])[O-])[C@H]1O
- keratan sulfate II biosynthesis, precursor 9 (MNXM1560657; vmhM:ksii_core4_pre9), C80H123N8O62S2, charge -9, SMILES CC([O-])=NC1C(O)C[C@@](O[C@@H]2[C@H](O)[C@@H](O)[C@@H](O[C@@H]3[C@@H](O)[C@H](N=C(C)[O-])[C@H](O[C@@H]4[C@@H](O)[C@H](N=C(C)[O-])[C@H](O[C@@H]5[C@H](O)[C@@H](N=C(C)[O-])C(OC[C@H](N)C(=O)[O-])O[C@@H]5CO)O[C@H]4CO)O[C@H]3CO)O[C@@H]2CO)(C(=O)[O-])OC1C(O[C@@H]1O[C@@H](CO)[C@H](O[C@H]2O[C@H](CO)[C@H](O[C@@H]3O[C@@H](CO)[C@H](OS(=O)(=O)O[C@H]4O[C@H](CO)[C@H](O[C@@H]5O[C@@H](CO)[C@H](OS(=O)(=O)O)[C@@H](O)[C@@H]5N=C(C)[O-])[C@H](O)[C@H]4O)[C@@H](O)[C@@H]3N=C(C)[O-])[C@H](O)[C@H]2O)[C@@H](O)[C@@H]1N=C(C)[O-])C(O)CO
- H(+) (MNXM1; mnx:PROTON), H, charge 1, SMILES [H+]
- 3'-phosphoadenylyl sulfate (MNXM1104555; chebi:58339), C10H11N5O13P2S, charge -4, SMILES NC1=NC=NC2=C1N=CN2[C@@H]1O[C@H](COP(=O)([O-])OS(=O)(=O)[O-])[C@@H](OP(=O)([O-])[O-])[C@H]1O
- keratan sulfate II biosynthesis, precursor 8 (MNXM1560656; vmhM:ksii_core4_pre8), C80H124N8O59S, charge -8, SMILES CC([O-])=NC1C(O)C[C@@](O[C@@H]2[C@H](O)[C@@H](O)[C@@H](O[C@@H]3[C@@H](O)[C@H](N=C(C)[O-])[C@H](O[C@@H]4[C@@H](O)[C@H](N=C(C)[O-])[C@H](O[C@@H]5[C@H](O)[C@@H](N=C(C)[O-])C(OC[C@H](N)C(=O)[O-])O[C@@H]5CO)O[C@H]4CO)O[C@H]3CO)O[C@@H]2CO)(C(=O)O)OC1C(O[C@@H]1O[C@@H](CO)[C@H](O[C@H]2O[C@H](CO)[C@H](O[C@@H]3O[C@@H](CO)[C@H](OS(=O)(=O)O[C@H]4O[C@H](CO)[C@H](O[C@@H]5O[C@@H](CO)[C@H](O)[C@@H](O)[C@@H]5N=C(C)[O-])[C@H](O)[C@H]4O)[C@@H](O)[C@@H]3N=C(C)[O-])[C@H](O)[C@H]2O)[C@@H](O)[C@@H]1N=C(C)[O-])C(O)CO

The same reaction in each source database:
- VMH S6T17g: keratan sulfate II biosynthesis, precursor 8 + Phosphoadenosine phosphosulfate => h + keratan sulfate II biosynthesis, precursor 9 + adenosine 3,5-bismonophosphate(4-)
